Transcription factor: TTF1 (transcription termination factor 1)
Species: Homo sapiens
Database: CollecTRI
Content: signed transcription factor to target gene interactions collected from curated and text-mined resources

Activated targets (3):
- TPO (thyroid peroxidase): ExTRI, NTNU curated; PMID 10698164, 11923479, 15872358, 17182173, 1735431, 1811929, 21637535, 7635972, 8145764
- SCGB1A1 (secretoglobin family 1A member 1): ExTRI, TFactS; PMID 11171334, 11193754, 11193765, 8065304, 8628271, 9061032, 9545321
- AGT (angiotensinogen): ExTRI, NTNU curated; PMID 12730191, 18395010

Repressed targets (3):
- DUOX1 (dual oxidase 1): ExTRI, NTNU curated; PMID 17182173
- PTGS2 (prostaglandin-endoperoxide synthase 2): ExTRI, NTNU curated; PMID 22174936
- MUC5B (mucin 5B, oligomeric mucus/gel-forming): ExTRI, NTNU curated; PMID 21126317

Targets with no sign in the literature, counted as activated by default (55):
- HHEX (hematopoietically expressed homeobox): ExTRI; PMID 12655000
- MDM2 (MDM2 proto-oncogene): ExTRI; PMID 22383580
- KRT9 (keratin 9): ExTRI; PMID 21402781
- TAC1 (tachykinin precursor 1): ExTRI; PMID 11004479
- ATP7A (ATPase copper transporting alpha): ExTRI; PMID 12761850
- CALCA (calcitonin related polypeptide alpha): ExTRI; PMID 9819427
- SFTPA2 (surfactant protein A2): ExTRI; PMID 18487360
- SFTPC (surfactant protein C): ExTRI; PMID 10781423, 11733512, 14645514, 14970209, 16613858, 16630564, 17618602, 8636114, 9407049
- DIO2 (iodothyronine deiodinase 2): ExTRI; PMID 11145743
- SCGB3A1 (secretoglobin family 3A member 1): ExTRI; PMID 22797898
- TNF (tumor necrosis factor): ExTRI; PMID 10499522, 21784970
- DAXX (death domain associated protein): ExTRI; PMID 22209758
- LGALS3 (galectin 3): ExTRI; PMID 12615069
- NES (nestin): ExTRI; PMID 11584016
- ERBB2 (erb-b2 receptor tyrosine kinase 2): ExTRI; PMID 11036938, 11161473
- CCDC59 (coiled-coil domain containing 59): ExTRI, NTNU curated; PMID 12882447
- AGER (advanced glycosylation end-product specific receptor): ExTRI; PMID 18390831
- PAX8 (paired box 8): ExTRI; PMID 9845675
- KISS1 (KiSS-1 metastasis suppressor): ExTRI; PMID 21672609
- TERT (telomerase reverse transcriptase): ExTRI; PMID 17671725
- KAT2B (lysine acetyltransferase 2B): ExTRI; PMID 11250901
- NKX2-1 (NK2 homeobox 1): ExTRI; PMID 9588495
- SFTPD (surfactant protein D): ExTRI; PMID 15173172
- SREBF2 (sterol regulatory element binding transcription factor 2): ExTRI, NTNU curated; PMID 23625920
- APP (amyloid beta precursor protein): ExTRI; PMID 21282365
- HMGA2 (high mobility group AT-hook 2): ExTRI, NTNU curated; PMID 23625920
- HCRT (hypocretin neuropeptide precursor): ExTRI; PMID 17182173
- SLC5A5 (solute carrier family 5 member 5): ExTRI; PMID 10401674, 11573135, 18682709, 23594881, 9328356
- TXN (thioredoxin): ExTRI; PMID 8813721
- TSHB (thyroid stimulating hormone subunit beta): ExTRI; PMID 8813721
- PENK (proenkephalin): ExTRI; PMID 11036938, 11161473
- GNRH1 (gonadotropin releasing hormone 1): ExTRI; PMID 11036938, 11161473
- PRKACA (protein kinase cAMP-activated catalytic subunit alpha): ExTRI; PMID 7997232, 9468516, 9607786
- MT-ATP6 (mitochondrially encoded ATP synthase 6): ExTRI; PMID 21282365
- TH (tyrosine hydroxylase): ExTRI; PMID 17182173
- KRAS (KRas proto-oncogene, GTPase): ExTRI; PMID 8822209
- ADCYAP1 (adenylate cyclase activating polypeptide 1): ExTRI; PMID 12122016
- RET (ret proto-oncogene): ExTRI; PMID 15548547
- SP1 (Sp1 transcription factor): ExTRI; PMID 20418387
- TGFA (transforming growth factor alpha): ExTRI; PMID 11036938
- TAFAZZIN (tafazzin, phospholipid-lysophospholipid transacylase): ExTRI; PMID 14970209
- CREBBP (CREB binding lysine acetyltransferase): ExTRI; PMID 21402781
- CLDN1 (claudin 1): ExTRI; PMID 22761434
- CALR (calreticulin): ExTRI; PMID 9988700
- SFTPB (surfactant protein B): ExTRI, NTNU curated; PMID 10830305, 10867648, 11004479, 11053014, 11152647, 11274148, 12882447, 16183668, 16461352, 16630564, 20418387, 23845988 and 3 more
- POMC (proopiomelanocortin): ExTRI; PMID 21282365
- OCLN (occludin): ExTRI; PMID 22761434
- CRY1 (cryptochrome circadian regulator 1): ExTRI; PMID 22356123
- AQP1 (aquaporin 1 (Colton blood group)): ExTRI; PMID 17371871, 18395010
- CASR (calcium sensing receptor): ExTRI; PMID 9819427
- TTF1 (transcription termination factor 1): ExTRI; PMID 11046146, 11161473, 16960125, 21637535, 21784970, 23358112, 8822209, 9325161, 9328356
- WNT7B (Wnt family member 7B): ExTRI; PMID 11914369
- TSHR (thyroid stimulating hormone receptor): ExTRI, NTNU curated; PMID 10807057, 15929662, 7565801, 7654187, 7997232, 8145764, 8813723
- SPARC (secreted protein acidic and cysteine rich): ExTRI; PMID 20211691
- TG (thyroglobulin): ExTRI; PMID 10499522, 10698164, 10807057, 10871399, 11046146, 11069301, 11149600, 11325833, 11463576, 15181011, 1555648, 16613988 and 19 more
